sorbitol dehydrogenase (SDH, UniProt Q9FJ95)

Organism: Arabidopsis thaliana
Cofactors: Zinc (II) ion
EC: 1.1.1.14

Function:
Sorbitol dehydrogenase is an enzyme located in the cytosol that converts sorbitol to fructose. It requires a zinc ion as a cofactor.

Reactions catalysed:
Sorbitol + NAD <=> D-Fructose + NADH + Hydrogen Ion